# 9-cis-Retinol
KEGG compound C16682

Properties:
* Formula: C20H30O
* Exact mass: 286.2297
* Mol weight: 286.45

Reactions:
* 9-cis-Retinol + NAD+ <=> 9-cis-Retinal + NADH + H+ (R08382, EC 1.1.1.315)
* 9-cis-Retinol + NADP+ <=> 9-cis-Retinal + NADPH + H+ (R08383, EC 1.1.1.-)

Pathways:
* Retinol metabolism (map00830)
* Metabolic pathways (map01100)

Classification:
* Lipids > PR  Prenol lipids > PR01 Isoprenoids > PR0109 Retinoids

Cross-references:
* PubChem: 51091005
* ChEBI: 78272
* LIPIDMAPS: LMPR01090009
* NIKKAJI: J641.040E
